Relations of Homo sapiens SNORA36C in Comparative Toxicogenomics Database, through Pathway Commons

SNORA36C is affected by aflatoxin B1 [PMID 27153756].